# Hepatovirus genome polyprotein
KEGG ortholog K27798
Symbol: HAVgp1

[Pathways]
  Virion - Hepatitis viruses (map03272)

[Functional classification]
  KEGG Orthology (KO) > Brite Hierarchies > Viral protein families > Viral proteins
  Viral proteins > +ssRNA viruses > Hepatitis A virus (Hepatovirus A)

[References]
  Cohen JI et al. Complete nucleotide sequence of wild-type hepatitis A virus: comparison with different strains of hepatitis A virus and other picornaviruses. J Virol 61:50-9 (1987) PMID:3023706
